KRT18P12 (Homo sapiens): relations recorded in Comparative Toxicogenomics Database

KRT18P12 is affected by cylindrospermopsin [PMID 24921660].